EC 3.4.24.1: atrolysin A

Reaction catalysed:
- Cleavage of 3-Asn-|-Gln-4, 5-His-|-Leu-6, 10-His-|-Leu-11, 14-Ala-|-Leu-15 and 16-Tyr-|-Leu-17 in insulin B chain. Removes C-terminal Leu from small peptides
Other names: Crotalus atrox alpha-proteinase; Crotalus atrox metalloproteinase; hemorrhagic toxin a
Comments:
- A hemorrhagic endopeptidase of 68 kDa, one of six hemorrhagic toxins in the venom of the western diamondback rattlesnake.
- The 60 kDa hemorrhagic toxin 1 of Crotalus ruber ruber shows identical specificity.
- Belongs to peptidase family M12B.
Class: Hydrolases (EC 3.-.-.-) > Acting on peptide bonds (peptidases) (EC 3.4.-.-) > Metalloendopeptidases (EC 3.4.24.-)
Cofactors recorded on its proteins: Zn(2+) (1)

Swiss-Prot proteins (1 in 1 organisms):
- Crotalus atrox (Western diamondback rattlesnake): Q92043
